Organism: Staphylococcus saprophyticus subsp. saprophyticus ATCC 15305
Source: RegPrecise 3
Regulator type: Transcription factor
Regulation mode: repressor
Size: 5 genes in 2 operons
Method: comparative genomics reconstruction; positions are relative to the first gene's start codon

Regulated operons:
- nrdI-nrdE-nrdF. Sites: ACACATAATATAGTAT at -322 (score 4.7); ACACAATATATTGTGT at -290 (score 6.1); TCACTATATATTGTGG at -137 (score 5.4). Genes: nrdI (SSP1987): NrdI protein involved in ribonucleotide reduction; nrdE (SSP1986): ribonucleotide-diphosphate reductase alpha subunit; nrdF (SSP1985): ribonucleotide-diphosphate reductase beta subunit.
- nrdD-nrdG. Sites: ACACAATATATAGTGT at -60 (score 6.1); ATACTATATATAGAAA at -28 (score 5). Genes: nrdD (SSP0144): anaerobic ribonucleoside-triphosphate reductase; nrdG (SSP0145): anaerobic ribonucleoside-triphosphate reductase activating protein.

Regulon: NrdR regulon
Biological process: Deoxyribonucleotide biosynthesis
Effector: Deoxyribonucleotides
Regulator family: NrdR
Regulator locus tag: SSP1079
Regulog: NrdR - Staphylococcaceae
